MNXR119774: reaction in the MetaNetX namespace

Reaction: acetyl-CoA (MNXM1104266) + 10 malonyl-CoA (MNXM1106093) + 23 H(+) (MNXM1) + 14 NADPH (MNXM738702) = 10 CO2 (MNXM13) + 14 NADP(+) (MNXM5) + (4Z,7Z,10Z,13Z,16Z,19Z)-docosahexaenoate (MNXM7161) + 11 CoA (MNXM727276) + 9 H2O (WATER)
Mass and charge balanced.
Compounds:
- acetyl-CoA (MNXM1104266; chebi:57288), C23H34N7O17P3S, charge -4, SMILES CC(=O)SCCNC(=O)CCNC(=O)[C@H](O)C(C)(C)COP(=O)([O-])OP(=O)([O-])OC[C@H]1O[C@@H](N2C=NC3=C2N=CN=C3N)[C@H](O)[C@@H]1OP(=O)([O-])[O-]
- malonyl-CoA (MNXM1106093; chebi:57384), C24H33N7O19P3S, charge -5, SMILES CC(C)(COP(=O)([O-])OP(=O)([O-])OC[C@H]1O[C@@H](N2C=NC3=C2N=CN=C3N)[C@H](O)[C@@H]1OP(=O)([O-])[O-])[C@@H](O)C(=O)NCCC(=O)NCCSC(=O)CC(=O)[O-]
- H(+) (MNXM1; mnx:PROTON), H, charge 1, SMILES [H+]
- NADPH (MNXM738702; chebi:57783), C21H26N7O17P3, charge -4, SMILES NC(=O)C1=CN([C@@H]2O[C@H](COP(=O)([O-])OP(=O)([O-])OC[C@H]3O[C@@H](N4C=NC5=C4N=CN=C5N)[C@H](OP(=O)([O-])[O-])[C@@H]3O)[C@@H](O)[C@H]2O)C=CC1
- CO2 (MNXM13; chebi:16526), CO2, charge 0, SMILES O=C=O
- NADP(+) (MNXM5; chebi:58349), C21H25N7O17P3, charge -3, SMILES NC(=O)C1=CC=C[N+]([C@@H]2O[C@H](COP(=O)([O-])OP(=O)([O-])OC[C@H]3O[C@@H](N4C=NC5=C4N=CN=C5N)[C@H](OP(=O)([O-])[O-])[C@@H]3O)[C@@H](O)[C@H]2O)=C1
- (4Z,7Z,10Z,13Z,16Z,19Z)-docosahexaenoate (MNXM7161; chebi:77016), C22H31O2, charge -1, SMILES CC/C=C\C/C=C\C/C=C\C/C=C\C/C=C\C/C=C\CCC(=O)[O-]
- CoA (MNXM727276; chebi:57287), C21H32N7O16P3S, charge -4, SMILES CC(C)(COP(=O)([O-])OP(=O)([O-])OC[C@H]1O[C@@H](N2C=NC3=C2N=CN=C3N)[C@H](O)[C@@H]1OP(=O)([O-])[O-])[C@@H](O)C(=O)NCCC(=O)NCCS
- H2O (WATER; mnx:WATER), H2O, charge 0, SMILES [H]O[H]
EC numbers: 2.3.1

The same reaction in each source database:
- MetaCyc RXN-16017: acetyl-CoA + 10 malonyl-CoA + 14 NADPH + 23 H+ => (4Z,7Z,10Z,13Z,16Z,19Z)-docosahexaenoate + 10 CO2 + 11 coenzyme A + 9 H2O + 14 NADP+
- ModelSEED rxn43482: 14 NADPH + Acetyl-CoA + 23 H+ + 10 Malonyl-CoA = 9 H2O + 14 NADP + 11 CoA + 10 CO2 + Docosahexaenoic acid
